# N1b-N1c:*-C1c:C1a+N2b-C1a+N2b
KEGG reaction class RC02535 (atom-type changes at the reaction centre, the different atoms and the matched atoms)

Substrate-product pairs:
- 4-Hydroxy-4-(methylnitrosoamino)-1-(3-pyridinyl)-1-butanone / N-Nitrosomethanamine
- N-Nitrosomethanamine / 1-(Methylnitrosoamino)-4-(3-pyridinyl)-1,4-butanediol

Reactions:
- 4-Hydroxy-4-(methylnitrosoamino)-1-(3-pyridinyl)-1-butanone <=> 4-Oxo-1-(3-pyridyl)-1-butanone + N-Nitrosomethanamine (R09433)
- 1-(Methylnitrosoamino)-4-(3-pyridinyl)-1,4-butanediol <=> 5-(3-Pyridyl)-2-hydroxytetrahydrofuran + N-Nitrosomethanamine (R09434)
